Caption: Biosynthetic pathway of cordycepin in C. militaris. 3′-AM—adenosine-3′-monophosphate; 2′-C-3′-Da—2′-carbonyl-3′-deoxyadenosine
Paper: Adenosine Deaminase Inhibitory Activity of Medicinal Plants: Boost the Production of Cordycepin in Cordyceps militaris. Ayman Turk, et al. Antioxidants (Basel). 2023 Jun;12(6). PMC10294830, F1
Pathway figure: Biosynthetic pathway of cordycepin in C
